Pathway figure: Telomere organization and the interstitial telomeric sites involvement in insects and vertebrates chromosome evolution
Paper: Telomere organization and the interstitial telomeric sites involvement in insects and vertebrates chromosome evolution. Marcelo Ricardo Vicari, et al. Genet Mol Biol. 2022;45(3 Suppl 1):e20220071. PMC9693754, F2

Caption: Schematic representation of the T-loop organization. The telomere DNA loops back on itself, forming the T-loop. The 3’ G strand extension invades the duplex telomeric repeats and forms a D-loop. During the organization, the telomeric DNA is bound by the specialized shelterin complex and packaged into a t-loop configuration. The shelterin complex is organized by TRF1, TRF2, TIN2, RAP1, TPP1, and POT1. The six-subunit proteins protect the chromosome ends from the DNA damage signaling pathway and DNA repair mechanisms.
